Organism: Homo sapiens
Source: HPA subcellular, main location

Members (2):
ABHD2, POC1B

Category: Cytosol;Flagellar centriole